MNXR171724: reaction in the MetaNetX namespace

Reaction: UDP (MNXM1102128) + H(+) (MNXM1) + 24-methylene cholesteryl beta-D-glucoside (MNXM747862) = UDP-alpha-D-glucose (MNXM1364019) + 24-methylenecholesterol (MNXM734746)
Mass and charge balanced.

The same reaction in each source database:
- Rhea 61944: 24-methylenecholesterol + UDP-alpha-D-glucose = 24-methylene cholesteryl beta-D-glucoside + UDP + H(+)
